hsa-miR-1266-5p
Mus musculus, miRTarBase

Content: experimentally tested microRNA to target interactions; genes are those of the organism named

Weak evidence from HITS-CLIP聽, PMID 24038734 (1):
Vav3
